Text mining of the figure suggests these Homo sapiens genes: REST, MBD1, HES5, SOX6, PDGFRA, FOXJ3, SOX9, CTDSP2, PTBP1

Caption: a | microRNAs (miRNAs) that promote neurogenesis are often integrated into positive transcriptional and epigenetic feedback loops. The transcription factor TLX recruits the histone H3K4 demethylase LSD1 to inhibit miR-9 and miR-137 in neural stem cells (NSCs). During differentiation, miR-9 and miR-137 levels increase and target TLX and LSD1, respectively. Similarly, the methylated DNA binding protein MBD1 inhibits miR-195 in NSCs. During differentiation, miR-195 levels increase and this represses MBD1. Additionally, the REST complex, which represses neuronal gene expression, is highly expressed in NSCs and represses miR-9 and miR-124. During differentiation, REST levels decrease and miR-9 and miR-124 levels increase. miR-9 and miR-124 target components of the REST complex during differentiation. b | miRNAs enriched in oligodendrocytes (dark blue) promote oligodendrocyte differentiation by targeting transcription factors that are highly expressed in progenitors (HES5, SOX6, FOXJ3 and ZFP238) and signalling pathway components (platelet-derived growth factor receptor A (PDGFRA)). miRNAs upregulated during neuronal differentiation (let-7, miR-124 and miR-9*) (dark blue) promote cell cycle exit by inhibiting the cell cycle regulator cyclin D, chromatin remodeller BAF53A and transcription factors (such as SOX9) that are important for the progenitor state. c | miRNAs upregulated during neuronal differentiation (dark blue) promote derepression of neuronal gene expression (miR-26 and miR-124 targeting the REST complex, and miR-9/let-7 targeting TLX) and neuron-specific splicing (miR-124 targeting splicing regulator polypyrimidine tract-binding protein 1 (PTBP1)). miR-9* and miR-124 also promote the formation of a neuron-specific chromatin remodelling complex by inhibiting a progenitor-specific subunit (miR-9* and miR-124 targeting BAF53A) of the complex. OPC, oligodendrocyte progenitor cell.
Paper: Regulation of microRNA function in somatic stem cell proliferation and differentiation. Archana Shenoy, et al. Nat Rev Mol Cell Biol. ;15(9):565-576. PMC4377327, F6
Pathway figure: Regulation of microRNA function in somatic stem cell proliferation and differentiation
